Organism: Paracoccus denitrificans (strain Pd 1222)

Member: Glycerol-3-phosphate dehydrogenase [NAD(P)+], gene gpsA (Pden_1999), UniProt A1B3J7, EC 1.1.1.94
  dihydroxyacetone phosphate + NADH + H(+) => sn-glycerol 3-phosphate + NAD(+) [RHEA:11092]
  dihydroxyacetone phosphate + NADPH + H(+) => sn-glycerol 3-phosphate + NADP(+) [RHEA:11096]
  Location: Cytoplasm
  Evidence for the pathway: by sequence model

Pathway: glycerophospholipid metabolism (membrane lipid metabolism) in Paracoccus denitrificans (strain Pd 1222).
